Pathway figure: Crosstalk between TGF‑B/SMAD and other pathways
Paper: The Role of TGF-β/SMAD Signaling in Hepatocellular Carcinoma: from Mechanism to Therapy and Prognosis. Xin Xin, et al. Int J Biol Sci. 2024;20(4). PMC10878151, F2
Possible Homo sapiens genes, matched automatically to the figure's text: LINC02551, SMAD3, MTOR, JUN, SMAD4, SMAD7, SMAD2

Caption: Crosstalk between TGF‑β/SMAD and other pathways. TGF-β/SMAD signaling can crosstalk with other pathways, including the PI3K/AKT, and MAPK pathways (ERK, JNK, and Jun)
